PMID:22654853 INSL3 Hsap
GO-CAM causal activity model. Organism: Homo sapiens.

Activities:
1. hormone activity, enabled by INSL3 [PMID 22654853]
   part of: G protein-coupled serotonin receptor signaling pathway [PMID 22654853]
2. G protein-coupled receptor binding, enabled by INSL3 [PMID 22654853]

Gene products: INSL3